# Casp4 (caspase 4, apoptosis-related cysteine peptidase)

Organism: Mus musculus
Source: PhosphoSitePlus regulatory sites

Modified sites with a known effect (5):
- K62 ubiquitylation: WVFVDAMkKKHSKVG | domain CARD | function: protein degradation | PMID 30816303
- K63 ubiquitylation: VFVDAMKkKHSKVGE | domain CARD | function: protein degradation | PMID 30816303
- K159 ubiquitylation: NFDIIGMkGLLEDLG | domain Peptidase_C14 | function: protein degradation | PMID 30816303
- K172 ubiquitylation: LGYDVVVkEELTAEG | domain Peptidase_C14 | function: protein degradation | PMID 30816303
- K312 ubiquitylation: HHLSYRDkTGGSYFI | domain Peptidase_C14 | function: protein degradation | PMID 30816303

Protein type: Apoptosis; EC 3.4.22.64; Protease
UniProt: P70343
